TRMO (Homo sapiens): relations recorded in Comparative Toxicogenomics Database
This database curates links between chemicals and genes. Its gene-to-gene pairs are inferred by rule, often only because both genes are linked to the same chemical, so the cited papers may not show a direct effect.

TRMO has its expression controlled by NOG [PMID 27188386].
TRMO is affected by Lactic Acid [PMID 30851411]; N(alpha)-methyl-L-tryptophan [PMID 31054353]; atrazine [PMID 22378314]; carbamazepine [PMID 25979313]; copper(II) sulfate [PMID 19549813]; cyclosporin A [PMID 20106945]; cylindrospermopsin [PMID 24921660]; dicrotophos [PMID 28302478]; dorsomorphin [PMID 27188386]; doxorubicin [PMID 29803840]; iron dichloride [PMID 35984750]; methyl methanesulfonate [PMID 23649840]; phenylmercury acetate [PMID 26272509, 27188386]; valproic acid [PMID 23179753].